Glucocorticoid Receptor Activation Leading to Increased Disease Susceptibility
Adverse outcome pathway 14, AOP-Wiki. Short name: Glucocorticoid Receptor, Activation

Events in order:
1. Molecular initiating event: Increase, Glucocorticoid receptor activation [molecular level]
2. Key event: Induction, IKB inhibitory protein [cellular level]
3. Key event: Inhibition, Nuclear factor kappa B (NF-kB) [molecular level]
4. Key event: Suppression, Inflammatory cytokines [individual level]
5. Key event: Decreased, Lymphocytes [individual level]
6. Key event: Suppression, Immune system [individual level]
7. Adverse outcome: Increased, Disease susceptibility [individual level]

Causal links:
- Increase, Glucocorticoid receptor activation leads to Induction, IKB inhibitory protein (adjacent)
- Induction, IKB inhibitory protein leads to Inhibition, Nuclear factor kappa B (NF-kB) (adjacent)
- Inhibition, Nuclear factor kappa B (NF-kB) leads to Suppression, Inflammatory cytokines (adjacent)
- Suppression, Inflammatory cytokines leads to Decreased, Lymphocytes (adjacent)
- Decreased, Lymphocytes leads to Suppression, Immune system (adjacent)

Known modulating factors:
Modulating Factor (MF) | Influence or Outcome | KER(s) involved
| |